superpathway of flavones and derivatives biosynthesis (part 2 of 2)

Organism: Arabidopsis thaliana
Source: AraCyc PMN 17

Reactions in order (part 2 of 2):
11. UDP-α-D-glucose + quercetin 3-O-rhamnoside => quercetin 3-O-rhamnoside-7-O-glucoside + UDP (EC 2.4.1; RXN-8268)
   enzyme: flavonol-3-O-glycoside-7-O-glucosyltransferase, encoded by UGT73C6 (AT2G36790); evidence: PMID 12900416. Note: Using a functional genomics approach to identify candidate genes in mutant lines of Arabidopsis lacking the commonly found flavonol-3-O-rhamnoside-7-O-rhamnosides, the cDNA encoding UDP-glucose:flavonol-3-O-glycoside-7-O-glucosyltransferase (UGT73C6) was isolated from Arabidopsis thaliana. Its molecular function of attaching a glucosyl residue to the 7-O-position of the flavonols kaempferol, quercetin and their 3-O-glycoside derivatives was confirmed by expressing and characterizing the recombinant protein in E. coli. UGT73C6 expressed a 10 time higher specific activity towards kaempferol/quercetin 3-O-rhamnoside in comparison to the corresponding aglycones. The glycosylation pattern obtained from UGT78D1 mutants and the preference of the 7-O-glucosyltransferase (UGT73C6) for glycosides indicates that the 7-O-glucosylation is the second step in forming the predominant flavonol diglycosides (flavonol 3-O-rhamnoside-7-O-rhamnoside, flavonol 3-O-rhamnoside-7-O-glucoside) present in Arabidopsis[PMID 12900416].
   follows step 8
12. UDP-α-D-glucose + quercetin-3-O-β-D-glucoside => quercetin 3,5-O-diglucoside + UDP (EC 2.4.1; RXN-8265)
   no enzyme is linked to this step in the database
   follows step 2
[kaempferol glycoside biosynthesis (Arabidopsis)]
13. UDP-α-D-glucose + kaempferol => kaempferol 3-O-β-D-glucoside + UDP + H+ (EC 2.4.1.91; RXN1F-461)
   enzyme: flavonol 3-O-glucosyltransferase, encoded by AT5G38040, AT3G21760, UGT71C4 (AT1G07250), AT3G46700, AT1G05675, AT1G01390, UGT73B3 (AT4G34131), AT3G21790, AT2G29710
   enzyme: UDP-glycosyltransferase 71C2, encoded by UGT71C2 (AT2G29740)
   enzyme: UDP-glycosyltransferase, encoded by UGT71B5 (AT4G15280), UGT72B3 (AT1G01420)
   enzyme: Flavonol 3-O-glucosyltransferase UGT76E12, encoded by UGT76E12 (AT3G46660)
   enzyme: UDP-glycosyltransferase 72E2, encoded by AT5G66690
   enzyme: UDP-glycosyltransferase 76C2, encoded by UGT76C2 (AT5G05860); evidence: PMID 15342621
   enzyme: UDP-glycosyltransferase 71B8, encoded by UGT71B8 (AT3G21800)
   enzyme: UDP-glycosyltransferase 74E2, encoded by AT1G05680; evidence: PMID 20798329, 18702669. Note: The UGT74E2 enzyme is a member of the group L class of glycosyltransferases found in Arabidopsis. Two other members of this family have been shown to conjugate glucose to phytohormones. UGT74E2 was tested against a number of different hormones, including indole-3-acetate and 2-cis-abscisate, but it showed a strong preference for the auxin indole-3-butyrate (IBA) based on in vitro assays. Furthermore, levels of IBA and indole-3-butyryl-glucose were up-regulated in plants over-expressing this enzyme demonstrating an endogenous role for UGT74E2 in IBA metabolism [PMID 20798329]. The transcript and protein levels for this enzyme are significantly elevated in response to hydrogen peroxide, suggesting that this enzyme may play a role in mediating crosstalk between ROS (reactive oxygen species) and auxin signaling pathways in plants [PMID 20798329]. Plants over-expressing UGT74E2 have increased tolerance to several stresses including elevated levels of NaCl and drought. These plants also have hypersensitivity to 2-cis-abscisate in assays of seed germination and early seedling development [PMID 20798329]. UGT74E2 has also been shown to be active against several metabolites produced from the breakdown of the synthetic pollutant and explosive 4-amino-2,6-dinitrotoluene (TNT). Although this does not represent an endogenous activity of the enzyme, it does suggest that UGT74E2 and other glycosyltransferases could play a role in the phytoremediation of dangerous substances [PMID 18702669].
   enzyme: Flavonol 3-O-glucosyltransferase UGT89B1, encoded by UGT89B1 (AT1G73880)
   enzyme: UDP-glycosyltransferase 72E1, encoded by AT3G50740
   enzyme: UDP-glycosyltransferase 73B5, encoded by UGT73B5 (AT2G15480)
   enzyme: UDP-glycosyltransferase 73B4, encoded by UGT73B4 (AT2G15490)
   enzyme: UDP-glycosyltransferase 71B1, encoded by UGT71B1 (AT3G21750); evidence: PMID 11641410. Note: UGT71B1 is a glucosyltransferase that can attach glucose to a number of hydroxylated phenolic compounds [PMID 11641410] as well as quercetins [PMID 15352060] in vitro. To date, the subcellular location of this protein has not been identified and its biological role has not been established in vivo. Nevertheless, its in vitro ability to target gentisate, a derivative of salicylate, as well quercetin indicates that it could potentially play a role in plant defense [PMID 11641410, 15352060].
   enzyme: Flavonol 3-O-glucosyltransferase UGT71C1, encoded by UGT71C1 (AT2G29750)
   enzyme: flavonol 3-O-glucosyltransferase, encoded by UGT73B2 (AT4G34135); evidence: PMID 14697269. Note: The cDNA encoding a flavonol 3-O-glucosyltransferase (AtGT-1) was isolated from Arabidopsis thaliana. Its molecular function of attaching glucose to the 3-O-position of the C-ring was confirmed as recombinant protein expressed in E. coli. However, although the enzyme preferred to glucosylate the 3-O-position of flavonols such as kaempferol, quercetin and isorhamnetin, flavonoids missing the 3-hydroxyl group such as the flavanones eriodictyol and naringenin or the flavones luteolin and apigenin were glucosylated with high efficiency at the 7-O-position of the A-ring. In contrary to the reported substrate specificity of this enzyme another author reported the characterization of an enzyme encoded by the same locus (At4g34135) that has been specific for the 7-O-position (A-ring) of flavonols, flavanones and flavones but also had a lower affinity to glucosylate the 3-O-position (C-ring) of kaempferol and quercetin, eventually also forming the flavonol 3,5-diglucosides [PMID 14697269]. The reversed position preference of the two reported enzymes originating from the same locus remains to be validated but may reflect the low substrate specificity of that glucosyltransferase (UGT73B2). Additional information: The Arabidopsis locus At4g34135 consists of two splice variants (At4g34135.1 and At4g34135.2)
   enzyme: UDP-glycosyltransferase 71C5, encoded by UGT71C5 (AT1G07240)
   enzyme: UDP-glycosyltransferase 71D1, encoded by UGT71D1 (AT2G29730)
   enzyme: Flavonol-3-O-rhamnosyltransferase, encoded by UGT78D1 (AT1G30530); evidence: PMID 12900416. Note: Using a functional genomics approach to identify candidate genes in mutant lines of Arabidopsis lacking the commonly found flavonol-3-O-rhamnoside-7-O-rhamnosides, the cDNA encoding UDP-rhamnose:flavonol-3-O-rhamnosyltransferase (UGT78D1) was isolated from Arabidopsis thaliana. Its molecular function of attaching a rhamnosyl residue to the 3-O-position of the flavonols kaempferol and quercetin was confirmed by expressing and characterizing the recombinant protein in E. coli. The glycosylation pattern obtained from UGT78D1 mutants and the preference of the 7-O-glucosyltransferase (UGT73C6) for glycosides rather than flavonol aglycons indicates that the 3-O-rhamnosylation is the first step in forming the predominant flavonol diglycosides (flavonol 3-O-rhamnoside-7-O-rhamnoside, flavonol 3-O-rhamnoside-7-O-glucoside) present in Arabidopsis[PMID 12900416].
14. UDP-α-D-glucose + kaempferol 3-O-β-D-glucoside => H+ + kaempferol 3-O-β-D-glucosyl-(1->2)-β-D-glucoside + UDP (EC 2.4.1.239; RXN-8289)
   no enzyme is linked to this step in the database
15. kaempferol 3-O-β-D-glucosyl-(1->2)-β-D-glucoside + UDP-β-L-rhamnose => kaempferol 3-O-β-D-glucosyl-(1->2)-β-D-glucoside-7-O-α-L-rhamnoside + UDP (EC 2.4.1; RXN-14009)
   enzyme: kaempferol 3-sophoroside 7-O-rhamnosyltransferase, encoded by UGT89C1 (AT1G06000); evidence: PMID 17314094. Note: Utilizing transcriptome coexpression analysis comparing the correlation of the expression of known flavonoid biosynthetic genes with candidate genes a potential glycosyltransferase gene was identified in Arabidopsis thaliana. The gene (UGT89C1/At1g06000) encoded a flavonol 7-O-rhamnosyltransferase which exclusively rhamnosylated the 7-position of flavonol mono- and diglucosides and could only utilize UDP-β-L-rhamnose as sugar donor. The molecular function of the flavonol 7-O-rhamnosyltransferase was confirmed through T-DNA mutants with an transcriptional blocked UGT89C1. The metabolic profile of the knock-out mutant lacked all typical rhamnosylated compounds usually dominating the Arabidopsis wildtyp. The full length cDNA encoding the flavonol 7-O-rhamnosyltransferase was recombinant expressed in Escherichia coli and characterized in terms of catalytic properties. The flavonol 7-O-rhamnosyltransferase was able to catalyze the formation of kaempferol-3-rhamnoside-7-rhamnoside from kaempferol-3-rhamnoside, kaempferol-3-glucoside-7-rhamnoside from kaempferol-3-glucoside, kaempferol-3-O-gentiobioside-7-O-rhamnoside from kaempferol-3-gentiobioside and kaempferol 3-O-rhamnosyl(1->2)glucoside-7-O-rhamnoside from kaempferol 3-O-β-D-glucosyl-(1->2)-glucoside. When quercetin mono- and diglucosides were used as substrates the flavonol 7-O-rhamnosyltransferase converted with lower efficiency quercetin 3-O-rhamnoside to quercetin-3-rhamnoside-7-rhamnoside and with high efficiency quercetin-3-glucoside to quercetin-3-O-glucoside-7-O-rhamnoside, quercetin 3-O-sophoroside to quercetin 3-O-rhamnosyl(1->2)glucoside-7-O-rhamnoside and quercetin-3-gentiobioside to quercetin 3-O-gentiobioside-7-O-rhamnoside. The flavonol 7-O-rhamnosyltransferase was highly expressed in floral buds but showed only a low expression in roots, stems and siliques. Whereas the kaempferol glycosides dominated in leaves, quercetin glycosides were more abundant in floral buds and flowers [PMID 17314094].
16. kaempferol 3-O-β-D-glucoside + UDP-α-D-glucose => kaempferol 3-O-β-gentiobioside + UDP (EC 2.4.1; RXN-13830)
   no enzyme is linked to this step in the database
   follows step 13
17. kaempferol 3-O-β-gentiobioside + UDP-β-L-rhamnose => H+ + kaempferol-3-O-β-gentiobioside-7-O-α-L-rhamnoside + UDP (EC 2.4.1; RXN-14008)
   enzyme: kaempferol 3-gentiobioside 7-O-rhamnosyltransferase, encoded by UGT89C1 (AT1G06000); evidence: PMID 17314094. Note: Utilizing transcriptome coexpression analysis comparing the correlation of the expression of known flavonoid biosynthetic genes with candidate genes a potential glycosyltransferase gene was identified in Arabidopsis thaliana. The gene (UGT89C1/At1g06000) encoded a flavonol 7-O-rhamnosyltransferase which exclusively rhamnosylated the 7-position of flavonol mono- and diglucosides and could only utilize UDP-β-L-rhamnose as sugar donor. The molecular function of the flavonol 7-O-rhamnosyltransferase was confirmed through T-DNA mutants with an transcriptional blocked UGT89C1. The metabolic profile of the knock-out mutant lacked all typical rhamnosylated compounds usually dominating the Arabidopsis wildtyp. The full length cDNA encoding the flavonol 7-O-rhamnosyltransferase was recombinant expressed in Escherichia coli and characterized in terms of catalytic properties. The flavonol 7-O-rhamnosyltransferase was able to catalyze the formation of kaempferol-3-rhamnoside-7-rhamnoside from kaempferol-3-rhamnoside, kaempferol-3-glucoside-7-rhamnoside from kaempferol-3-glucoside, kaempferol-3-O-gentiobioside-7-O-rhamnoside from kaempferol-3-gentiobioside and kaempferol 3-O-rhamnosyl(1->2)glucoside-7-O-rhamnoside from kaempferol 3-O-β-D-glucosyl-(1->2)-glucoside. When quercetin mono- and diglucosides were used as substrates the flavonol 7-O-rhamnosyltransferase converted with lower efficiency quercetin 3-O-rhamnoside to quercetin-3-rhamnoside-7-rhamnoside and with high efficiency quercetin-3-glucoside to quercetin-3-O-glucoside-7-O-rhamnoside, quercetin 3-O-sophoroside to quercetin 3-O-rhamnosyl(1->2)glucoside-7-O-rhamnoside and quercetin-3-gentiobioside to quercetin 3-O-gentiobioside-7-O-rhamnoside. The flavonol 7-O-rhamnosyltransferase was highly expressed in floral buds but showed only a low expression in roots, stems and siliques. Whereas the kaempferol glycosides dominated in leaves, quercetin glycosides were more abundant in floral buds and flowers [PMID 17314094].
18. UDP-α-D-glucose + kaempferol 3-O-β-D-glucoside => kaempferol 3,7-bis-O-β-D-glucoside + UDP (EC 2.4.1; RXN-8270)
   enzyme: flavonol 7-O-glucosyltransferase, encoded by UGT73B2 (AT4G34135); evidence: PMID 14697269. Note: The cDNA encoding a flavonol 3-O-glucosyltransferase (AtGT-1) was isolated from Arabidopsis thaliana. Its molecular function of attaching glucose to the 3-O-position of the C-ring was confirmed as recombinant protein expressed in E. coli. However, although the enzyme preferred to glucosylate the 3-O-position of flavonols such as kaempferol, quercetin and isorhamnetin, flavonoids missing the 3-hydroxyl group such as the flavanones eriodictyol and naringenin or the flavones luteolin and apigenin were glucosylated with high efficiency at the 7-O-position of the A-ring. In contrary to the reported substrate specificity of this enzyme another author reported the characterization of an enzyme encoded by the same locus (At4g34135) that has been specific for the 7-O-position (A-ring) of flavonols, flavanones and flavones but also had a lower affinity to glucosylate the 3-O-position (C-ring) of kaempferol and quercetin, eventually also forming the flavonol 3,5-diglucosides [PMID 14697269]. The reversed position preference of the two reported enzymes originating from the same locus remains to be validated but may reflect the low substrate specificity of that glucosyltransferase (UGT73B2). Additional information: The Arabidopsis locus At4g34135 consists of two splice variants (At4g34135.1 and At4g34135.2)
   follows step 13
19. kaempferol + UDP-β-L-rhamnose => H+ + kaempferol-3-O-α-L-rhamnopyranoside + UDP (EC 2.4.1; RXN1F-474)
   enzyme: flavonol-3-O-rhamnosyltransferase, encoded by UGT78D1 (AT1G30530); evidence: PMID 12900416. Note: Using a functional genomics approach to identify candidate genes in mutant lines of Arabidopsis lacking the commonly found flavonol-3-O-rhamnoside-7-O-rhamnosides, the cDNA encoding UDP-rhamnose:flavonol-3-O-rhamnosyltransferase (UGT78D1) was isolated from Arabidopsis thaliana. Its molecular function of attaching a rhamnosyl residue to the 3-O-position of the flavonols kaempferol and quercetin was confirmed by expressing and characterizing the recombinant protein in E. coli. The glycosylation pattern obtained from UGT78D1 mutants and the preference of the 7-O-glucosyltransferase (UGT73C6) for glycosides rather than flavonol aglycons indicates that the 3-O-rhamnosylation is the first step in forming the predominant flavonol diglycosides (flavonol 3-O-rhamnoside-7-O-rhamnoside, flavonol 3-O-rhamnoside-7-O-glucoside) present in Arabidopsis[PMID 12900416].
20. UDP-α-D-glucose + kaempferol-3-O-α-L-rhamnopyranoside => kaempferol 7-O-β-D-glucoside-3-O-α-L-rhamnoside + UDP (EC 2.4.1; RXN-8266)
   enzyme: flavonol-3-O-glycoside-7-O-glucosyltransferase, encoded by UGT73C6 (AT2G36790); evidence: PMID 12900416. Note: Using a functional genomics approach to identify candidate genes in mutant lines of Arabidopsis lacking the commonly found flavonol-3-O-rhamnoside-7-O-rhamnosides, the cDNA encoding UDP-glucose:flavonol-3-O-glycoside-7-O-glucosyltransferase (UGT73C6) was isolated from Arabidopsis thaliana. Its molecular function of attaching a glucosyl residue to the 7-O-position of the flavonols kaempferol, quercetin and their 3-O-glycoside derivatives was confirmed by expressing and characterizing the recombinant protein in E. coli. UGT73C6 expressed a 10 time higher specific activity towards kaempferol/quercetin 3-O-rhamnoside in comparison to the corresponding aglycones. The glycosylation pattern obtained from UGT78D1 mutants and the preference of the 7-O-glucosyltransferase (UGT73C6) for glycosides indicates that the 7-O-glucosylation is the second step in forming the predominant flavonol diglycosides (flavonol 3-O-rhamnoside-7-O-rhamnoside, flavonol 3-O-rhamnoside-7-O-glucoside) present in Arabidopsis[PMID 12900416].
21. kaempferol-3-O-α-L-rhamnopyranoside + UDP-β-L-rhamnose => kaempferol-3,7-bis-O-α-L-rhamnoside + UDP (EC 2.4.1; RXN1F-475)
   enzyme: kaempferol 3-rhamnoside 7-O-rhamnosyltransferase, encoded by UGT89C1 (AT1G06000); evidence: PMID 17314094. Note: Utilizing transcriptome coexpression analysis comparing the correlation of the expression of known flavonoid biosynthetic genes with candidate genes a potential glycosyltransferase gene was identified in Arabidopsis thaliana. The gene (UGT89C1/At1g06000) encoded a flavonol 7-O-rhamnosyltransferase which exclusively rhamnosylated the 7-position of flavonol mono- and diglucosides and could only utilize UDP-β-L-rhamnose as sugar donor. The molecular function of the flavonol 7-O-rhamnosyltransferase was confirmed through T-DNA mutants with an transcriptional blocked UGT89C1. The metabolic profile of the knock-out mutant lacked all typical rhamnosylated compounds usually dominating the Arabidopsis wildtyp. The full length cDNA encoding the flavonol 7-O-rhamnosyltransferase was recombinant expressed in Escherichia coli and characterized in terms of catalytic properties. The flavonol 7-O-rhamnosyltransferase was able to catalyze the formation of kaempferol-3-rhamnoside-7-rhamnoside from kaempferol-3-rhamnoside, kaempferol-3-glucoside-7-rhamnoside from kaempferol-3-glucoside, kaempferol-3-O-gentiobioside-7-O-rhamnoside from kaempferol-3-gentiobioside and kaempferol 3-O-rhamnosyl(1->2)glucoside-7-O-rhamnoside from kaempferol 3-O-β-D-glucosyl-(1->2)-glucoside. When quercetin mono- and diglucosides were used as substrates the flavonol 7-O-rhamnosyltransferase converted with lower efficiency quercetin 3-O-rhamnoside to quercetin-3-rhamnoside-7-rhamnoside and with high efficiency quercetin-3-glucoside to quercetin-3-O-glucoside-7-O-rhamnoside, quercetin 3-O-sophoroside to quercetin 3-O-rhamnosyl(1->2)glucoside-7-O-rhamnoside and quercetin-3-gentiobioside to quercetin 3-O-gentiobioside-7-O-rhamnoside. The flavonol 7-O-rhamnosyltransferase was highly expressed in floral buds but showed only a low expression in roots, stems and siliques. Whereas the kaempferol glycosides dominated in leaves, quercetin glycosides were more abundant in floral buds and flowers [PMID 17314094].
   follows step 19
22. kaempferol 3-O-β-D-glucoside + UDP-β-L-rhamnose => kaempferol-3-O-β-D-glucopyranoside-7-O-α-L-rhamnopyranoside + UDP (EC 2.4.1; RXN1F-443)
   enzyme: kaempferol 3-glucoside 7-O-rhamnosyltransferase, encoded by UGT89C1 (AT1G06000); evidence: PMID 17314094. Note: Utilizing transcriptome coexpression analysis comparing the correlation of the expression of known flavonoid biosynthetic genes with candidate genes a potential glycosyltransferase gene was identified in Arabidopsis thaliana. The gene (UGT89C1/At1g06000) encoded a flavonol 7-O-rhamnosyltransferase which exclusively rhamnosylated the 7-position of flavonol mono- and diglucosides and could only utilize UDP-β-L-rhamnose as sugar donor. The molecular function of the flavonol 7-O-rhamnosyltransferase was confirmed through T-DNA mutants with an transcriptional blocked UGT89C1. The metabolic profile of the knock-out mutant lacked all typical rhamnosylated compounds usually dominating the Arabidopsis wildtyp. The full length cDNA encoding the flavonol 7-O-rhamnosyltransferase was recombinant expressed in Escherichia coli and characterized in terms of catalytic properties. The flavonol 7-O-rhamnosyltransferase was able to catalyze the formation of kaempferol-3-rhamnoside-7-rhamnoside from kaempferol-3-rhamnoside, kaempferol-3-glucoside-7-rhamnoside from kaempferol-3-glucoside, kaempferol-3-O-gentiobioside-7-O-rhamnoside from kaempferol-3-gentiobioside and kaempferol 3-O-rhamnosyl(1->2)glucoside-7-O-rhamnoside from kaempferol 3-O-β-D-glucosyl-(1->2)-glucoside. When quercetin mono- and diglucosides were used as substrates the flavonol 7-O-rhamnosyltransferase converted with lower efficiency quercetin 3-O-rhamnoside to quercetin-3-rhamnoside-7-rhamnoside and with high efficiency quercetin-3-glucoside to quercetin-3-O-glucoside-7-O-rhamnoside, quercetin 3-O-sophoroside to quercetin 3-O-rhamnosyl(1->2)glucoside-7-O-rhamnoside and quercetin-3-gentiobioside to quercetin 3-O-gentiobioside-7-O-rhamnoside. The flavonol 7-O-rhamnosyltransferase was highly expressed in floral buds but showed only a low expression in roots, stems and siliques. Whereas the kaempferol glycosides dominated in leaves, quercetin glycosides were more abundant in floral buds and flowers [PMID 17314094].
   follows step 13
23. UDP-α-D-glucose + kaempferol => H+ + kaempferol 7-O-glucoside + UDP (EC 2.4.1.237; RXN-8263)
   enzyme: UDP-glycosyltransferase 71C2, encoded by UGT71C2 (AT2G29740)
   enzyme: indole-3-acetic acid glucosyltransferase / abscisic acid glucosyltransferase, encoded by UGT84B1 (AT2G23260); evidence: PMID 12445128, 11042207. Note: Out of 10 putative UDP-glucosyltransferases from the Arabidopsis genome, only UGT84B1 showed high activity towards IAA in an in-vitro assay using purified recombinant proteins [PMID 11042207]. This protein was also shown to be able to catalyze the glucosylation of the naturally-occuring 2-cis-abscisate, as well as its 'unnatural' counterpart: (-)-ABA. The significance of the dual glucosylation of this enzyme remains uncertain. When constitutively overexpressed in planta the UGT84B1 gene was shown to be able to disturb IAA homeostasis [PMID 11042207, 12445128].
   enzyme: Flavonol 3-O-glucosyltransferase UGT76E12, encoded by UGT76E12 (AT3G46660)
   enzyme: UDP-glycosyltransferase 76E11, encoded by UGT76E11 (AT3G46670)
   enzyme: Flavonol 7-O-beta-glucosyltransferase UGT74F1, encoded by UGT74F1 (AT2G43840); evidence: PMID 12475971, 15352060, 18385129, 18248508. Note: UGT74F1 is a glucosyltransferase that acts on benzoate and salicylate [PMID 17085977, 11641410]. It also appears to act on anthranilate [PMID 12475971], quercetin[PMID 15352060], and 4-aminobenzoate [PMID 18385129]. A closely related enzyme in Arabidopsis, UGT74F2 seems to possess many over-lapping activities, but, it appears to be expressed at a higher level, and does have some biochemical differences. For instance, while UGT74F2 can catalyze the formation of SGE and SAG in vitro, UGT74F1 only appears to promote the formation of SAG [PMID 18248508]. There is in vivo evidence for its participation in salicylic acid modification based on the reduction of SAG observed in a ugt74f1 mutant [PMID 18248508]. To date, the subcellular localization and precise biological function of UGT74F1 remain unknown, but, given its ability to act upon several different substrates, it may be involved in multiple biochemical pathways in planta.
   enzyme: Flavonol 3-O-glucosyltransferase UGT89B1, encoded by UGT89B1 (AT1G73880)
   enzyme: flavonol 7-O-beta-glucosyltransferase, encoded by UGT71C4 (AT1G07250), AT3G46700
   enzyme: UDP-glycosyltransferase 76D1, encoded by AT2G26480
   enzyme: Flavonol 3-O-glucosyltransferase UGT71C1, encoded by UGT71C1 (AT2G29750)
   enzyme: flavonol 7-O-glucosyltransferase, encoded by UGT73B2 (AT4G34135); evidence: PMID 14697269. Note: The cDNA encoding a flavonol 3-O-glucosyltransferase (AtGT-1) was isolated from Arabidopsis thaliana. Its molecular function of attaching glucose to the 3-O-position of the C-ring was confirmed as recombinant protein expressed in E. coli. However, although the enzyme preferred to glucosylate the 3-O-position of flavonols such as kaempferol, quercetin and isorhamnetin, flavonoids missing the 3-hydroxyl group such as the flavanones eriodictyol and naringenin or the flavones luteolin and apigenin were glucosylated with high efficiency at the 7-O-position of the A-ring. In contrary to the reported substrate specificity of this enzyme another author reported the characterization of an enzyme encoded by the same locus (At4g34135) that has been specific for the 7-O-position (A-ring) of flavonols, flavanones and flavones but also had a lower affinity to glucosylate the 3-O-position (C-ring) of kaempferol and quercetin, eventually also forming the flavonol 3,5-diglucosides [PMID 14697269]. The reversed position preference of the two reported enzymes originating from the same locus remains to be validated but may reflect the low substrate specificity of that glucosyltransferase (UGT73B2). Additional information: The Arabidopsis locus At4g34135 consists of two splice variants (At4g34135.1 and At4g34135.2)
   enzyme: UDP-glycosyltransferase 76E1, encoded by UGT76E1 (AT5G59580)
   enzyme: flavonol 7-O-glucosyltransferase, encoded by UGT73B1 (AT4G34138). Note: The Arabidopsis thaliana UGT73B1 gene was shown to encode a protein with glucosyltransferase activity. The enzyme was expressed in E. coli as a GST-fusion protein. The purified protein was assayed for its substrate specificity: the enzyme was shown to catalyze the glucosylation of the naturally-occuring 2-cis-abscisate, as well as its 'unnatural' counterpart (-)-ABA.

Genes (60): UGT73C6, UGT71C2, UGT84B1, UGT76E12, UGT76E11, UGT74F1, UGT89B1, DOGT1, UGT88A1, UGT71C4, UGT73B4, AT3G46700, UGT76D1, UGT76E2, UGT71C1, UGT73B2, UGT76E1, UGT73B1, AT5G38040, AT2G18570, AT4G36770, AT2G18560, UGT71B5, UGT72E2, UGT76C2, UGT71B8, UGT74E2, UGT71C3, UGT78D3, UGT72E1, UGT72B3, HYR1, UGT73B5, UGT71B1, AT1G05675, AT1G01390, UGT78D2, AT5G17040, UGT71C5, UGT73B3, AT3G21790, AT2G29710, UGT71D1, UGT78D1, AT1G06000, AT4G15260, AT4G15270, AT5G03490, AT5G37950, AT5G38010, AT3G46680, AT3G46690, AT3G46720, AT1G51210, AT3G46650, UGT73D1, AT2G36770, UGT73C2, AT2G36780, UGT73C1
